LARP7: innate immunity interactions
Curated in InnateDB. Organism: Homo sapiens.

APP physically associates with LARP7 (physical association). protein array, PMID 21832049
RNF2 (RING1B) physically associates with LARP7 (physical association). anti bait coimmunoprecipitation, epithelial cell, prostate gland, PMID 24457600